Organism: Homo sapiens
Source: CORUM
Cell line: HEK293 cells
Purification: coimmunoprecipitation
Reference: PMID 18719072

Subunits (2):
- CD74 (CD74 molecule): HLA class II histocompatibility antigen gamma chain
- AGTR1 (angiotensin II receptor type 1): Type-1 angiotensin II receptor

Complex: AGTR1-CD74 complex
Transient co-expression of CD74 with the AGTR1 in CHO-K1 cells consistently reduced the AGTR1 density at the cell surface. Furthermore, the interaction of CD74 with the carboxyl-terminal tail of the AGTR1 caused its retention in the ER and promoted its proteasomal degradation. These observations indicate that CD74 and the AGTR1 become associated in the early biosynthetic pathway, and that CD74 is a negative regulator of AGTR1 cell surface expression (PMID: 18719072).
Functions: intracellular protein transport; G protein-coupled receptor signaling pathway; regulation of blood pressure; intracellular water homeostasis; proteasomal protein catabolic process; angiotensin-activated signaling pathway
